Text mining of the figure suggests these Homo sapiens genes: FGF10, FGF3, FGF11, FGF4, FGF8, FGF7, FGF12, FGF17, FGF21, FGF2, FGF6, FGF18, FGF20, FGF23, FGF22, FGF14, COPD, FGR, GRB2, GAB2, FRS2, SH3BP4, HES1, SHH, MIR17, MIR31, WNK3

Caption: Fibroblast of Growth Factor (FGF) signaling activation and regulation. (A) Schematic of FGF subfamilies (see ). FGF10 belongs to the FGF7 subfamily and is highlighted in blue. (B) Comparison of FGF10 gene/protein in human and mouse. The human FGF10 gene has an extra exon; and the protein length in the two species differs by one amino acid. FGF10 is secreted via the canonical ER-Golgi secretory pathway, as demonstrated by the cleavage of the signal peptide, and have two known glycosylation sites (Source: UniProt). (C) Known disease-causing mutations on Fgf10 and Fgfr2 genes. The rare developmental disorders Aplasia of Lacrimal and major Salivary Glands (ALSG), Lacrimo-Auricuo-Dentro-Digital (LADD) syndrome, Aperts’ Syndrome and Bent Bone Dysplasia Syndrome (BBDS) result from either the loss of key receptor-binding sites on FGF10 or mutations in the receptor kinase (TK) domains or IgII linker regions (; , ; , ; ; ; ). Interestingly, cases of ALSG caused by the R193X mutation also coincide with Chronic Obstructive Pulmonary Disease (COPD) (). More recently, chromosomal translocation and duplication events at the loci of the Fgf10 and Fgfr2 genes have been associated with neurological disorders such as developmental delay and autism (; ). The role of single nucleotide polymorphisms and de novo point mutations causing oncogenic expression of Fgf10 and Fgfr2 are also becoming clearer, particularly in pancreatic, gastric, and breast cancers (; ; ; ; ; ; ; ). (D) FGF10-dependent activation of FGFR intracellular tyrosine residues (Y; insert), adaptor proteins (gray), protein kinases (red), and transcription factors (blue). Insert on the right: each square represents a phosphorylated tyrosine residue (Y); the numbers correspond to phosphorylated Y residues on FGFR2b identified by proteomics; the color blue indicates higher phosphorylation at a given time point upon FGF10 stimulation of epithelial cells; modified from . Dashed arrows represent FGF10-specific activation or inhibition of signaling. The lightning bolt represents the activation of signaling cascades. (E) Left, FGF10 bound to heparan sulfate proteoglycans (HSPGs) in the ECM does not activate FGFR and intracellular signaling. Right, FGF10 bound to HSPGs and FGFR induces the recruitment of protein adaptors to FGFR and signaling activation (represented by lightning bolts). (F) Schematic representation of FGF10 regulation in response to hormones (orange), miRNAs (dark green), WNT and SHH proteins. (G) FGF10 induces FGFR2b internalization into early endosomes and sorting to recycling endosomes and plasma membrane. FGF10 has also been found in the nucleus of certain cell types.
Paper: Regulation of FGF10 Signaling in Development and Disease. Joanne Watson, et al. Front Genet. 2018;9:500. PMC6205963, F1
Pathway figure: Fibroblast of Growth Factor (FGF) signaling activation and regulation
